MNXR168729: reaction in the MetaNetX namespace

Reaction: acetyl-CoA (MNXM1104266) + 3-dehydrocarnitine (MNXM1637) = 3-dehydrocarnityl-CoA (MNXM146079) + acetate (MNXM26)
Mass and charge balanced.
Compounds:
- acetyl-CoA (MNXM1104266; chebi:57288), C23H34N7O17P3S, charge -4, SMILES CC(=O)SCCNC(=O)CCNC(=O)[C@H](O)C(C)(C)COP(=O)([O-])OP(=O)([O-])OC[C@H]1O[C@@H](N2C=NC3=C2N=CN=C3N)[C@H](O)[C@@H]1OP(=O)([O-])[O-]
- 3-dehydrocarnitine (MNXM1637; chebi:57885), C7H13NO3, charge 0, SMILES C[N+](C)(C)CC(=O)CC(=O)[O-]
- 3-dehydrocarnityl-CoA (MNXM146079; chebi:85404), C28H44N8O18P3S, charge -3, SMILES CC(C)(COP(=O)([O-])OP(=O)([O-])OC[C@H]1O[C@@H](N2C=NC3=C2N=CN=C3N)[C@H](O)[C@@H]1OP(=O)([O-])[O-])[C@@H](O)C(=O)NCCC(=O)NCCSC(=O)CC(=O)C[N+](C)(C)C
- acetate (MNXM26; chebi:30089), C2H3O2, charge -1, SMILES CC(=O)[O-]

The same reaction in each source database:
- Rhea 45708: 3-dehydrocarnitine + acetyl-CoA = 3-dehydrocarnityl-CoA + acetate
